Reaction: geranylgeranyl-diphosphate diphosphate-lyase (verrucosan-2beta-ol-forming)
KEGG reaction R13101

Equation:
Geranylgeranyl diphosphate + H2O <=> Verrucosan-2beta-ol + Diphosphate

Compounds:
H2O (C00001, H2O)
Diphosphate (C00013, H4P2O7)
Geranylgeranyl diphosphate (C00353, C20H36O7P2)
Verrucosan-2beta-ol (C22614, C20H34O)

Enzymes:
verrucosan-2beta-ol synthase (EC 4.2.3.208)
